A drug

## Properties
  Formula: C12H26O4S. C12H16ClN3O
  Exact mass: 519.2534
  Mol weight: 520.13

## Efficacy
  Anthelmintic

This drug is Carbantel lauryl sulfate (USAN).
KEGG drug D03384

## Cross-references
  CAS: 54644-15-4
  PubChem: 17397530
  LigandBox: D03384
  J-GLOBAL: J244.933A
